EC 2.7.7.86: cyclic GMP-AMP synthase (BRENDA) (part 2 of 2)

Xu, Q.; Xiong, H.; Zhu, W.; Liu, Y.; Du, Y. Small molecule inhibition of cyclic GMP-AMP synthase ameliorates sepsis-induced cardiac dysfunction in mice (2020), Life Sci., 260, 118315 .
Organisms: Mus musculus
Protein: Cgas (Q8C6L5)
Natural substrates and products: ATP + GTP -> 2 diphosphate + cyclic Gp(2'-5')Ap(3'-5') (overall reaction)
Metals and ions: Mg2+ (required)
Inhibitors (-): 3-[1-(6,7-dichloro-1H-benzimidazol-2-yl)-5-hydroxy-3-methyl-pyrazol-4-yl]-3H-isobenzofuran-1-one (RU-521 or RU.521, markedly mitigates the inflammatory responses, oxidative stress and apoptosis in hearts of sepsis mice. RU.521 attenuates myocardial apoptosis in the hearts of mice with sepsis)
Function: malfunction (small molecule inhibition of cyclic GMP-AMP synthase by RU.521 ameliorates sepsis-induced cardiac dysfunction in mice. The inflammatory responses, oxidative stress and apoptosis in hearts of sepsis mice are markedly mitigated by RU.521. The septic mice that undergo RU.521 treatment exhibit suppressed myocardial apoptosis, which is indicated by decreased caspase-3 activity); physiological function (key role of cGAS in sepsis-induced cardiac injury)
Source tissue: heart
Names used: cGAS

Diner, B.A.; Lum, K.K.; Toettcher, J.E.; Cristea, I.M. Viral DNA sensors IFI16 and cyclic GMP-AMP synthase possess distinct functions in regulating viral gene expression, immune defenses, and apoptotic responses during herpesvirus infection (2016), mBio, 7, e01553-16 .
Organisms: Homo sapiens
Protein: CGAS (Q8N884)
Natural substrates and products: ATP + GTP -> 2 diphosphate + cyclic Gp(2'-5')Ap(3'-5') (overall reaction); interaction of cGAS and viral DNA sensor IFI16, the pyrin domain of IFI16 mediates the interaction with ND10 bodies and enzyme cGAS
Metals and ions: Mg2+ (required)
Function: metabolism (viral DNA sensors IFI16 and cyclic GMP-AMP synthase possess distinct functions in regulating viral gene expression, immune defenses, and apoptotic responses during herpesvirus infection. IFI16 is also proposed to stimulate other cellular pathways upon its binding to viral DNA. IFI16 is required for antiviral cytokine expression, but not for upstream activation of STING/TBK-1/IRF3 signaling); physiological function (the DNA sensor cyclic GMP-AMP synthase (cGAS) activates the canonical STING/TBK-1/IRF3 signaling axis including IFI16. Interferon-inducible protein 16 (IFI16) binds to DNA of nucleus-replicating herpesviruses and stimulates cytokine expression within infected nuclei. Recognition of viral DNA through DNA sensors is essential for the onset of antiviral responses during infection, mechanism, detailed overview. Analysis of distinct and cooperative functions of the DNA sensors IFI16 and cGAS in mediating antiviral responses to herpesviruses, i.e. HSV-1 and human cytomegalovirus (HCMV), overview. An HSV-1 mutant lacking the E3 ubiquitin ligase activity of the IE viral protein ICP0 from mutations in its ring finger domain (RF) is attenuated in its ability to induce IFI16 degradation.The pyrin domain of IFI16 mediates the interaction with ND10 bodies and cGAS. Of relevance to cellular immunity, both the antiviral ND10 body complex and the DNA sensor cGAS are PY-enriched associations during infection. ND10 body components include PML (promyelocytic leukemia protein), SUMO1, SUMO2, ATRX, SP110, and SP140L)
Source tissue: fibroblast
Names used: cGAS

Sharma, M.; Rajendrarao, S.; Shahani, N.; Ramirez-Jarquin, U.N.; Subramaniam, S. Cyclic GMP-AMP synthase promotes the inflammatory and autophagy responses in Huntington disease (2020), Proc. Natl. Acad. Sci. USA, 117, 15989-15999 .
Organisms: Homo sapiens, Mus musculus, Mus musculus C57BL/6J
Protein: CGAS (Q8N884) [Homo sapiens]; Cgas (Q8C6L5) [Mus musculus, Mus musculus C57BL/6J]
Natural substrates and products: ATP + GTP -> 2 diphosphate + cyclic Gp(2'-5')Ap(3'-5') (overall reaction) [Homo sapiens, Mus musculus, Mus musculus C57BL/6J]
Metals and ions: Mg2+ (required) [Homo sapiens, Mus musculus]
Function: malfunction (depletion of cGAS diminishes cGAS activity and decreases the expression of inflammatory genes while suppressing the upregulation of autophagy in Huntington disease (HD) cells, while reinstating cGAS in cGAS-depleted HD cells activates cGAS activity and promotes inflammatory and autophagy responses. Phenotype, overview) [Homo sapiens, Mus musculus]; physiological function (cyclic GMP-AMP synthase promotes the inflammatory and autophagy responses in Huntington disease (HD). cGMP-AMP synthase (cGAS), a DNA sensor, is a critical regulator of inflammatory and autophagy responses in HD. Ribosome profiling reveals that the cGAS mRNA has high ribosome occupancy at exon 1 and codon-specific pauses at positions 171 (CCG) and 172 (CGT) in HD striatal cells. The protein levels and activity of cGAS (based on the phosphorylated STING and phosphorylated TBK1 levels), and the expression and ribosome occupancy of cGAS-dependent inflammatory genes (Ccl5 and Cxcl10) are increased in HD striatum. Phenotype, overview) [Mus musculus]; physiological function (cyclic GMP-AMP synthase promotes the inflammatory and autophagy responses in Huntington disease (HD). cGMP-AMP synthase (cGAS), a DNA sensor, is a critical regulator of inflammatory and autophagy responses in HD. Ribosome profiling reveals that the cGAS mRNA has high ribosome occupancy at exon 1 and codon-specific pauses at positions 171 (CCG) and 172 (CGT) in HD striatal cells. The protein levels and activity of cGAS (based on the phosphorylated STING and phosphorylated TBK1 levels), and the expression and ribosome occupancy of cGAS-dependent inflammatory genes (Ccl5 and Cxcl10) are increased in HD striatum. The two major autophagy initiators, LC3A and LC3B, may be differentially regulated via cotranslational proteolytic events to initiate autophagy, which might additionally contribute to the cGAS-mediated autophagy in HD. Phenotype, overview) [Homo sapiens]
Source tissue: corpus striatum [Homo sapiens]; striatal neuron [Homo sapiens, Mus musculus]
Application: medicine (the enzyme is a target for treatment of Huntigton disease) [Homo sapiens]
Names used: cGAS [Homo sapiens, Mus musculus]